MNXR118981: reaction in the MetaNetX namespace

Reaction: CO2 + 10-decarboxymethyl, 10-hydroxyaclacinomycin A + Acceptor + H2O = 15-demethoxy-aclacinomycin A + a reduced two electron carrier + O2
Not balanced or not checked.
EC numbers: 4.1.1

The same reaction in each source database:
- MetaCyc RXN-14864: 15-demethoxy-aclacinomycin A + H+ + dioxygen + a reduced two electron carrier => 10-decarboxymethyl, 10-hydroxyaclacinomycin A + CO2 + H2O + an oxidized electron carrier
- ModelSEED rxn46028: O2 + H+ + Donor-H2 + 15-demethoxy-aclacinomycin A = H2O + CO2 + Acceptor + 10-decarboxymethyl, 10-hydroxyaclacinomycin A
